Lysine biosynthesis in Pseudomonas putida
Subsystem of Nogales2020 - Genome-scale metabolic network of Pseudomonas putida (iJN1462) (BioModels BIOMD0000001093), a genome-scale metabolic model of Pseudomonas putida. It holds 9 reactions and 12 genes.
The model assigns no subsystems; reactions are grouped by the KEGG pathway of their KEGG reaction, so a group may be only a fragment of its pathway.

reaction | equation | compartment | EC | gene rule | PMID
Aspartate kinase | L-Aspartate + ATP <-> 4-Phospho-L-aspartate + ADP | cytosol | 2.7.2.4 | lysC | -
Aspartate-semialdehyde dehydrogenase | L-Aspartate 4-semialdehyde + Nicotinamide adenine dinucleotide phosphate + Phosphate <-> 4-Phospho-L-aspartate + H+ + Nicotinamide adenine dinucleotide phosphate - reduced | cytosol | 1.2.1.11 | asd | -
Homoserine dehydrogenase (NADPH) | L-Homoserine + Nicotinamide adenine dinucleotide phosphate <-> L-Aspartate 4-semialdehyde + H+ + Nicotinamide adenine dinucleotide phosphate - reduced | cytosol | 1.1.1.3 | PP_0664 or hom | -
Succinyl-diaminopimelate desuccinylase | H2O + N-Succinyl-LL-2,6-diaminoheptanedioate -> LL-2,6-Diaminoheptanedioate + Succinate | cytosol | 3.5.1.18 | dapE | -
Diaminopimelate epimerase | LL-2,6-Diaminoheptanedioate <-> Meso-2,6-Diaminoheptanedioate | cytosol | 5.1.1.7 | PP_3790 or dapF | -
Diaminopimelate decarboxylase | Meso-2,6-Diaminoheptanedioate + H+ -> CO2 + L-Lysine | cytosol | 4.1.1.20 | lysA-II or lysA-I | -
Tetrahydrodipicolinate succinylase | H2O + Succinyl-CoA + 2,3,4,5-Tetrahydrodipicolinate -> Coenzyme A + N-Succinyl-2-L-amino-6-oxoheptanedioate | cytosol | 2.3.1.117 | dapD | -
Succinyldiaminopimelate transaminase | 2-Oxoglutarate + N-Succinyl-LL-2,6-diaminoheptanedioate <-> L-Glutamate + N-Succinyl-2-L-amino-6-oxoheptanedioate | cytosol | 2.6.1.17 | dapC or astC | -
2 aminoadipate transaminase | 2 Oxoadipate + L-Glutamate <-> L 2 Aminoadipate + 2-Oxoglutarate | cytosol | 2.6.1.39 | - | -